fasciculin
Mus musculus, Comparative Toxicogenomics Database, MeSH C044937

Fasciculin binds to protein:
- Ache (PMID 18599029)
